ITPKC: pathway-derived functional interactions
Reactome functional interaction network. Organism: Homo sapiens.

- ITPKC is functionally linked, without direction, to [same complex] CALM3.